MNXR111352: 3-oxoacyl-[acyl-carrier-protein] reductase

Reaction: NADP(+) + (3R)-3-Hydroxyoctadecanoyl-[acyl-carrier protein] = 3-Oxostearoyl-[acp] + NADPH
Not balanced or not checked.
Compounds:
- NADP(+) (MNXM5; chebi:58349), C21H25N7O17P3, charge -3, SMILES NC(=O)C1=CC=C[N+]([C@@H]2O[C@H](COP(=O)([O-])OP(=O)([O-])OC[C@H]3O[C@@H](N4C=NC5=C4N=CN=C5N)[C@H](OP(=O)([O-])[O-])[C@@H]3O)[C@@H](O)[C@H]2O)=C1
- (3R)-3-Hydroxyoctadecanoyl-[acyl-carrier protein] (MNXM735182; keggC:C16220), C18H35O2S*, charge 0, SMILES [*]SC(=O)C[C@H](O)CCCCCCCCCCCCCCC
- 3-Oxostearoyl-[acp] (MNXM725968; chebi:80386), C18H33O2S*, charge 0, SMILES [*]SC(=O)CC(=O)CCCCCCCCCCCCCCC
- NADPH (MNXM738702; chebi:57783), C21H26N7O17P3, charge -4, SMILES NC(=O)C1=CN([C@@H]2O[C@H](COP(=O)([O-])OP(=O)([O-])OC[C@H]3O[C@@H](N4C=NC5=C4N=CN=C5N)[C@H](OP(=O)([O-])[O-])[C@@H]3O)[C@@H](O)[C@H]2O)C=CC1
EC numbers: 1.1.1.100 (3-oxoacyl-[acyl-carrier-protein] reductase); 2.3.1.-

The same reaction in each source database:
- KEGG R07763: 3-Oxostearoyl-[acp] + NADPH + H+ <=> (3R)-3-Hydroxyoctadecanoyl-[acyl-carrier protein] + NADP+
